MNXR142685: BiomassHP published

Reaction: 0.7302 diphosphate + 45.5608 ADP + 45.5628 phosphate = BIOMASS + 5e-05 NADH + 0.136 UTP + 0.203 GTP + 0.126 CTP + 5e-05 acetyl-CoA + 3e-06 succinyl-CoA + 0.488 L-alanine + 0.428 L-leucine + 0.09 L-histidine + 0.229 L-asparagine + 0.21 L-proline + 0.035 putrescine + 0.007 spermidine + 0.05 (6S)-5-methyl-5,6,7,8-tetrahydrofolate + 0.003 UDP-alpha-D-glucose + 1e-05 FAD + 0.326 L-lysine + 0.229 L-aspartate + 0.241 L-threonine + 0.402 L-valine + 6e-06 heme b + 0.0247 dATP + 0.582 glycine + 6e-06 biotin + 0.0254 dGTP + 0.0254 dCTP + 0.25 L-glutamine + 0.0247 dTTP + 45.7318 ATP + 0.0276 Peptidoglycan subunit of Escherichia coli + 0.00013 NADP(+) + 6e-06 CoA + 6e-06 Menaquinone 6 + 0.001 AMP + 0.276 L-isoleucine + 6e-06 thiamine + 0.205 L-serine + 0.087 L-cysteine + 0.0004 NADPH + 0.146 L-methionine + 0.281 L-arginine + 0.25 L-glutamate + 0.054 L-tryptophan + 0.176 L-phenylalanine + 0.074894 Phosphatidylethanolamine Hp specific + 0.016354 Phosphatidylglycerol Hp specific + 0.003374 Phosphatidylserine Hp specific + 0.131 L-tyrosine + 0.027907 Cardiolipin (Hpylori) + 0.0084 Lipopolysacharide Hp specific + 0.00215 NAD(+) + 45.5608 H2O
Not balanced or not checked.

The same reaction in each source database:
- BiGG BIOMASS_HP_published (BiomassHP published): 45.5608 ADP C10H12N5O10P2 + 45.5608 H+ + 45.5628 Phosphate + 0.7302 Diphosphate = BIOMASS + 0.05 5-Methyltetrahydrofolate + 5e-05 Acetyl-CoA + 0.488 L-Alanine + 0.001 AMP C10H12N5O7P + 0.281 L-Arginine + 0.229 L-Asparagine + 0.229 L-Aspartate + 45.7318 ATP C10H12N5O13P3 + 6e-06 Biotin + 6e-06 Coenzyme A + 0.126 CTP C9H12N3O14P3 + 0.087 L-Cysteine + 0.0247 DATP C10H12N5O12P3 + 0.0254 DCTP C9H12N3O13P3 + 0.0254 DGTP C10H12N5O13P3 + 0.0247 DTTP C10H13N2O14P3 + 1e-05 Flavin adenine dinucleotide oxidized + 0.25 L-Glutamine + 0.25 L-Glutamate + 0.582 Glycine + 0.203 GTP C10H12N5O14P3 + 45.5608 H2O H2O + 0.09 L-Histidine + 0.276 L-Isoleucine + 0.428 L-Leucine + 0.326 L-Lysine + 0.146 L-Methionine + 0.00215 Nicotinamide adenine dinucleotide + 5e-05 Nicotinamide adenine dinucleotide - reduced + 0.00013 Nicotinamide adenine dinucleotide phosphate + 0.0004 Nicotinamide adenine dinucleotide phosphate - reduced + 0.176 L-Phenylalanine + 6e-06 Protoheme C34H30FeN4O4 + 0.21 L-Proline + 0.035 Putrescine + 0.205 L-Serine + 0.007 Spermidine + 3e-06 Succinyl-CoA + 6e-06 Thiamin + 0.241 L-Threonine + 0.054 L-Tryptophan + 0.131 L-Tyrosine + 0.003 UDPglucose + 0.136 UTP C9H11N2O15P3 + 0.402 L-Valine + 6e-06 Menaquinone 6 + 0.0276 Peptidoglycan subunit of Escherichia coli + 0.0084 Lipopolysacharide Hp specific + 0.016354 Phosphatidylglycerol Hp specific + 0.027907 Cardiolipin (Hpylori) + 0.003374 Phosphatidylserine Hp specific + 0.074894 Phosphatidylethanolamine Hp specific
